Ins and Outs of RAS Effector Complexes
The Ins and Outs of RAS Effector Complexes. Christina Kiel, et al. Biomolecules. 2021 Feb;11(2):236. PMC7915224

Signaling capacities of known RAS effector pathway components at different HRAS localizations superimposed on diagrams of these pathways. Signaling pathways activated when HRASV12 is located at the (A) disordered membrane (DM); (B) lipid rafts (LR); (C) endoplasmic reticulum (ER); and (D) Golgi apparatus (GA). The nodes displayed in bright colors are present in the corresponding network. The red circle adjacent to each node shows the number of interactions it participates in. In cases where a node represents more than one protein (isoforms or homologs), the signaling capacity of the node is represented by the total number of interactions involving all proteins corresponding to the node. The enriched GO terms of the HRAS localization specific transcriptome are shown at bottom of each pathway diagram. This figure is from the supplementary data of [].

Text mining of the figure suggests these Homo sapiens genes: HRAS, KRAS, NRAS, RHOG, RAC1, RAC2, RAC3, PAK5, PAK1, PAK2, PAK3, PAK4, PAK6, AKT2, AKT3, AKT1, MAPK3, MAPK1, INSL3, RINL, RALGDS, MAP3K11, ARAF, BRAF, RAF1, BRAP, PRKCA, PRKCE, PRKCG, PRKCH, PRKCQ, PRKCB, PRKCD, PRKCI, PRKCZ, PRKD3, MAP2K3, MAP2K6, KSR2, KSR1, MTTP, RAB5A, RAB4A, MAP2K1, MAP2K2, AFDN, MAPK14, MAPK11, MAPK13, MAPK12, MTOR, SH2B3, YY1AP1, MYC, STAT1, STAT5A, STAT6, STAT2, STAT3, STAT4, STAT5B, CHUK, IKBKG, IKBKB, ATM, NFKB1, NFKB2, REL, RELA, RELB, ATR, TP53, FAS, GSK3B, CHKB, CDK4, CDK2, CDK6, FADD, CHEK2, TRAF1, TRAF2, TRAF3, TRAF5, TRAF6, TRAF4, TRAF7, E2F4, E2F1, E2F6, E2F7, E2F2, E2F3, E2F5, RPL27, UNK, USF2, ERC1, CHEK1, TERF2IP, PLCB3, PLCB4, PLCG1, PLCB1, PLCE1, PLCD4, PLCD3, PLCB2, PLCD1, PLCG2, PLCZ1, RALB, RALA, RHOD, STK3
